IL1RL2: innate immunity interactions
Curated in InnateDB. Organism: Homo sapiens.

- GATA3 physically associates with the IL1RL2 gene (physical association). chromatin immunoprecipitation assay, T-helper 1 cell, peripheral blood, PMID 23232398
- GATA3 physically associates with the IL1RL2 gene (physical association). chromatin immunoprecipitation assay, T-helper 2 cell, peripheral blood, PMID 23232398
- IL36A physically associates with IL1RL2 (physical association). fluorescence technology, T cell, T-lymphocyte cell line, PMID 14734551
- IL36B physically associates with IL1RL2 (physical association). fluorescence technology, T cell, T-lymphocyte cell line, PMID 14734551
- IL36G physically associates with IL1RL2 (physical association). fluorescence technology, T cell, T-lymphocyte cell line, PMID 14734551
- TBX21 (T-bet) physically associates with the IL1RL2 gene (physical association). chromatin immunoprecipitation assay, T-helper 1 cell, peripheral blood, PMID 23232398